ModelSEED model template for Gram-negative bacteria, version 7. Each reaction is followed by the functional roles that bring it into a model.

H+ + Malonyl-CoA => CO2 + Acetyl-CoA (rxn00174; conditional)
Acetyl-CoA + Malonate <=> Acetate + Malonyl-CoA (rxn00534; conditional)
Acetate + Acetoacetyl-CoA => Acetyl-CoA + Acetoacetate (rxn00990; conditional)
  requires: (Acetyl-CoA:acetoacetyl-CoA transferase, alpha subunit (EC 2.8.3.8) AND Acetyl-CoA:acetoacetyl-CoA transferase, beta subunit (EC 2.8.3.8)) OR (Butyrate-acetoacetate CoA-transferase subunit B (EC 2.8.3.9) AND Butyrate-acetoacetate CoA-transferase subunit A (EC 2.8.3.9)) OR (Acyl-CoA:acetate CoA-transferase, alpha subunit (EC 2.8.3.8) AND Acyl-CoA:acetate CoA-transferase, beta subunit (EC 2.8.3.8))
H+ + Acetoacetate => CO2 + Acetone (rxn00995; conditional)
  requires: Acetoacetate decarboxylase (EC 4.1.1.4)
NADPH + H+ + Acetone => NADP + 2-Propanol (rxn01130; conditional)
  requires: isopropanol dehydrogenase (NADP+) (EC 1.1.1.80)
ATP + CoA + Succinate <=> ADP + Phosphate + Succinyl-CoA (rxn00285; conditional)
  requires: Succinyl-CoA ligase [ADP-forming] alpha chain (EC 6.2.1.5) AND Succinyl-CoA ligase [ADP-forming] beta chain (EC 6.2.1.5)
CoA + Succinate + GTP => Phosphate + GDP + Succinyl-CoA (rxn00306; conditional)
  requires: Succinyl-CoA ligase [GDP-forming] beta chain (EC 6.2.1.4) AND Succinyl-CoA ligase [GDP-forming] alpha chain (EC 6.2.1.4)
Methylisocitrate <=> Pyruvate + Succinate (rxn00289; conditional)
  requires: Methylisocitrate lyase (EC 4.1.3.30)
Pyruvate + Malonyl-CoA <=> Acetyl-CoA + Oxaloacetate (rxn00258; conditional)
  requires: Methylmalonyl-CoA:Pyruvate transcarboxylase 12S subunit (EC 2.1.3.1) AND Methylmalonyl-CoA:Pyruvate transcarboxylase 5S subunit (EC 2.1.3.1)
H2O + Oxaloacetate + Propionyl-CoA => CoA + H+ + 2-Methylcitrate (rxn00679; conditional)
  requires: 2-methylcitrate synthase (EC 2.3.3.5)
Phosphate + Propionyl-CoA <=> CoA + Propionyl phosphate (rxn00670; conditional)
  requires: Phosphate acetyltransferase (EC 2.3.1.8) OR Phosphate propanoyltransferase (EC 2.3.1.222)
ATP + Propionate <=> ADP + Propionyl phosphate (rxn00985; conditional)
  requires: Propionate kinase (EC 2.7.2.15) OR Propionate kinase, propanediol utilization (EC 2.7.2.1)
H+ + D-methylmalonyl-CoA => CO2 + Propionyl-CoA (rxn00672; conditional)
  requires: Methylmalonyl-CoA decarboxylase, beta chain (EC 4.1.1.41) AND Methylmalonyl-CoA decarboxylase, alpha chain (EC 4.1.1.41) AND Methylmalonyl-CoA decarboxylase (EC 4.1.1.41)
ATP + CoA + Propionate => ADP + Phosphate + Propionyl-CoA (rxn00669; conditional)
  requires: (Acetyl-coenzyme A synthetase (EC 6.2.1.1) AND Propionate--CoA ligase (EC 6.2.1.17)) OR Propionate--CoA ligase (EC 6.2.1.17) OR Acetyl-CoA synthetase (ADP-forming) alpha chain (EC 6.2.1.13) OR Acetyl-CoA synthetase (ADP-forming) beta chain (EC 6.2.1.13)
Pyruvate + D-methylmalonyl-CoA <=> Oxaloacetate + Propionyl-CoA (rxn00678; conditional)
  requires: Methylmalonyl-CoA:Pyruvate transcarboxylase 12S subunit (EC 2.1.3.1) OR Methylmalonyl-CoA:Pyruvate transcarboxylase 5S subunit (EC 2.1.3.1)
Propionate + Lactoyl-CoA <=> H+ + Propionyl-CoA + L-Lactate (rxn01056; conditional)
CoA + 2-Oxobutyrate <=> Formate + Propionyl-CoA (rxn04794; conditional)
  requires: 2-ketobutyrate formate-lyase (EC 2.3.1.-)
NAD + CoA + Propanal <=> NADH + H+ + Propionyl-CoA (rxn09944; conditional)
  requires: CoA-acylating propionaldehyde dehydrogenase
CoA + Propionyladenylate => AMP + H+ + Propionyl-CoA (rxn00675; conditional)
  requires: Acetyl-coenzyme A synthetase (EC 6.2.1.1) OR Acetyl-CoA synthetase (EC 6.2.1.1)
H2O + 1-Aminocyclopropane-1-carboxylate <=> NH3 + 2-Oxobutyrate (rxn00738; conditional)
CoA + 2-Oxobutyrate + 2 Oxidizedferredoxin => CO2 + H+ + Propionyl-CoA + 2 Reducedferredoxin (rxn14178; conditional)
  requires: Pyruvate-flavodoxin oxidoreductase (EC 1.2.7.-) OR (Pyruvate:ferredoxin oxidoreductase, beta subunit (EC 1.2.7.1) AND Pyruvate:ferredoxin oxidoreductase, gamma subunit (EC 1.2.7.1) AND Pyruvate:ferredoxin oxidoreductase, delta subunit (EC 1.2.7.1) AND Pyruvate:ferredoxin oxidoreductase, alpha subunit (EC 1.2.7.1))
NAD + 2-Hydroxybutyrate <=> NADH + H+ + 2-Oxobutyrate (rxn00741; conditional)
Glycerone-phosphate => Phosphate + 2-Oxopropanal (rxn00748; conditional)
  requires: Methylglyoxal synthase (EC 4.2.3.3)
NADPH + H+ + 2-Oxopropanal <=> NADP + Acetol (rxn01832; gapfilling)
  requires: NADH-dependent butanol dehydrogenase A (EC 1.1.1.-) AND NADPH-dependent broad range aldehyde dehydrogenase YqhD
ATP + Propionate => PPi + Propionyladenylate (rxn00986; conditional)
  requires: Acetyl-coenzyme A synthetase (EC 6.2.1.1)
NAD + 1,2-Propanediol <=> NADH + H+ + L-Lactaldehyde (rxn01615; conditional)
  requires: Lactaldehyde reductase (EC 1.1.1.77)
1,2-Propanediol => H2O + Propanal (rxn01709; conditional)
  requires: Propanediol dehydratase large subunit (EC 4.2.1.28) OR Propanediol dehydratase small subunit (EC 4.2.1.28) OR Propanediol dehydratase medium subunit (EC 4.2.1.28)
NADH + H+ + Propanal <=> NAD + Optal (rxn01710; conditional)
  requires: Alcohol dehydrogenase (EC 1.1.1.1) AND Propanol dehydrogenase [NAD+]
H2O + D-methylmalonyl-CoA => CoA + H+ + Methylmalonate (rxn01995; conditional)
Lactoyl-CoA <=> H2O + Acrylyl-CoA (rxn02123; conditional)
beta-Alanyl-CoA <=> NH3 + Acrylyl-CoA (rxn02182; conditional)
3-Hydroxypropanoyl-CoA <=> H2O + Acrylyl-CoA (rxn02181; conditional)
  requires: 3-hydroxypropionyl-CoA dehydratase (EC 4.2.1.116)
NAD + CoA + 3-Oxo-2-methylpropanoate <=> NADH + H+ + L-methylmalonyl-CoA (rxn02424; conditional)
2-Methylcitrate <=> H2O + cis-2-Methylaconitate (rxn03060; conditional)
  requires: 2-methylcitrate dehydratase (EC 4.2.1.79) OR 2-methylcitrate dehydratase FeS dependent (EC 4.2.1.79)
Methylisocitrate <=> H2O + cis-2-Methylaconitate (rxn03061; conditional)
  requires: 2-methylisocitrate dehydratase (EC 4.2.1.99)
NADPH + H+ + 3-Oxopropionyl-CoA <=> NADP + 3-Hydroxypropanoyl-CoA (rxn03368; gapfilling)
CoA + 2 H+ + Hydracrylic acid <=> H2O + 3-Hydroxypropanoyl-CoA (rxn02261; conditional)
NAD + Hydracrylic acid <=> NADH + H+ + 3-Oxopropanoate (rxn01174; conditional)
NAD + CoA + 3-Oxopropanoate <=> NADH + CO2 + Acetyl-CoA (rxn00501; conditional)
  requires: Methylmalonate-semialdehyde dehydrogenase [inositol] (EC 1.2.1.27) OR Methylmalonate-semialdehyde dehydrogenase (EC 1.2.1.27)
NADP + CoA + 3-Oxopropanoate <=> NADPH + CO2 + Acetyl-CoA (rxn00502; conditional)
NADP + CoA + 3-Oxopropanoate <=> NADPH + H+ + Malonyl-CoA (rxn00532; conditional)
  requires: malonyl CoA reductase (malonate semialdehyde-forming) (EC 1.2.1.75) OR 3-hydroxypropionate dehydrogenase (NADP+) (EC 1.1.1.298)
L-Alanine + 3-Oxopropanoate <=> Pyruvate + beta-Alanine (rxn00656; conditional)
  requires: Omega-amino acid--pyruvate aminotransferase (EC 2.6.1.18)
2-Oxoglutarate + beta-Alanine <=> L-Glutamate + 3-Oxopropanoate (rxn00657; conditional)
3-Oxopropanoate <=> H2O + Propynoate (rxn01177; conditional)

The pathway above is Propanoate metabolism.